Organism: Escherichia coli K-12 MG1655

Pathways:
phospholipid biosynthesis (CL(19:0cycv8c/16:0/16:0/17:0cycw7c)) (PW001324); phospholipid biosynthesis (CL(19:0cycv8c/16:0/16:1(9Z)/19:0cycv8c)) (PW001326); phospholipid biosynthesis (CL(19:0cycv8c/16:0/17:0cycw7c/16:0)) (PW001331); phospholipid biosynthesis (CL(19:0cycv8c/16:0/17:0cycw7c/17:0cycw7c)) (PW001332); phospholipid biosynthesis (CL(19:0cycv8c/16:0/17:0cycw7c/19:0cycv8c)) (PW001333); phospholipid biosynthesis (CL(19:0cycv8c/16:0/18:1(9Z)/19:0cycv8c)) (PW001334); phospholipid biosynthesis (CL(19:0cycv8c/16:0/19:0cycv8c/14:0)) (PW001340); phospholipid biosynthesis (CL(19:0cycv8c/16:0/19:0cycv8c/16:1(9Z))) (PW001341); phospholipid biosynthesis (CL(19:0cycv8c/16:0/19:0cycv8c/17:0cycw7c)) (PW001372); phospholipid biosynthesis (CL(19:0cycv8c/16:0/19:0cycv8c/18:1(9Z))) (PW001373); phospholipid biosynthesis (CL(19:0cycv8c/16:1(9Z)/14:0/14:0)) (PW001374); phospholipid biosynthesis (CL(19:0cycv8c/16:1(9Z)/14:0/16:1(9Z))) (PW001375); phospholipid biosynthesis (CL(19:0cycv8c/16:1(9Z)/14:0/19:0cycv8c)) (PW001376); phospholipid biosynthesis (CL(19:0cycv8c/16:1(9Z)/16:1(9Z)/14:0)) (PW001377); phospholipid biosynthesis (CL(19:0cycv8c/16:1(9Z)/16:1(9Z)/17:0cycw7c)) (PW001383); phospholipid biosynthesis (CL(19:0cycv8c/16:1(9Z)/17:0cycw7c/16:1(9Z))) (PW001384); phospholipid biosynthesis (CL(19:0cycv8c/16:1(9Z)/17:0cycw7c/17:0cycw7c)) (PW001385); phospholipid biosynthesis (CL(19:0cycv8c/16:1(9Z)/17:0cycw7c/19:0cycv8c)) (PW001386); phospholipid biosynthesis (CL(19:0cycv8c/16:1(9Z)/18:1(9Z)/19:0cycv8c)) (PW001387); phospholipid biosynthesis (CL(19:0cycv8c/16:1(9Z)/19:0cycv8c/14:0)) (PW001388); phospholipid biosynthesis (CL(19:0cycv8c/16:1(9Z)/19:0cycv8c/16:1(9Z))) (PW001394); phospholipid biosynthesis (CL(19:0cycv8c/16:1(9Z)/19:0cycv8c/17:0cycw7c)) (PW001395); phospholipid biosynthesis (CL(19:0cycv8c/16:1(9Z)/19:0cycv8c/18:1(9Z))) (PW001396); phospholipid biosynthesis (CL(19:0cycv8c/17:0cycw7c/14:0/14:0)) (PW001397); phospholipid biosynthesis (CL(19:0cycv8c/17:0cycw7c/14:0/17:0cycw7c)) (PW001403); phospholipid biosynthesis (CL(19:0cycv8c/17:0cycw7c/14:0/19:0cycv8c)) (PW001404); phospholipid biosynthesis (CL(19:0cycv8c/17:0cycw7c/17:0cycw7c/14:0)) (PW001405); phospholipid biosynthesis (CL(19:0cycv8c/17:0cycw7c/17:0cycw7c/19:0cycv8c)) (PW001406); phospholipid biosynthesis (CL(19:0cycv8c/17:0cycw7c/19:0cycv8c/14:0)) (PW001407); phospholipid biosynthesis (CL(19:0cycv8c/17:0cycw7c/19:0cycv8c/17:0cycw7c)) (PW001408); phospholipid biosynthesis (CL(19:0cycv8c/18:1(9Z)/14:0/14:0)) (PW001414); phospholipid biosynthesis (CL(19:0cycv8c/18:1(9Z)/14:0/18:1(9Z))) (PW001415); phospholipid biosynthesis (CL(19:0cycv8c/18:1(9Z)/14:0/19:0cycv8c)) (PW001420); phospholipid biosynthesis (CL(19:0cycv8c/18:1(9Z)/17:0cycw7c/17:0cycw7c)) (PW001422); phospholipid biosynthesis (CL(19:0cycv8c/18:1(9Z)/17:0cycw7c/18:1(9Z))) (PW001423); phospholipid biosynthesis (CL(19:0cycv8c/18:1(9Z)/18:1(9Z)/14:0)) (PW001424); phospholipid biosynthesis (CL(19:0cycv8c/18:1(9Z)/18:1(9Z)/17:0cycw7c)) (PW001426); phospholipid biosynthesis (CL(19:0cycv8c/18:1(9Z)/19:0cycv8c/14:0)) (PW001428); phospholipid biosynthesis (CL(19:0cycv8c/19:0cycv8c/14:0/14:0)) (PW001432); phospholipid biosynthesis (CL(19:0cycv8c/19:0cycv8c/14:0/15:0cyclo)) (PW001433); phospholipid biosynthesis (CL(19:0cycv8c/19:0cycv8c/14:0/16:0)) (PW001434); phospholipid biosynthesis (CL(19:0cycv8c/19:0cycv8c/14:0/16:1(9Z))) (PW001435); phospholipid biosynthesis (CL(19:0cycv8c/19:0cycv8c/14:0/17:0cycw7c)) (PW001436); phospholipid biosynthesis (CL(19:0cycv8c/19:0cycv8c/14:0/18:1(9Z))) (PW001438); phospholipid biosynthesis (CL(19:0cycv8c/19:0cycv8c/14:0/19:0cycv8c)) (PW001443); phospholipid biosynthesis (CL(19:0cycv8c/19:0cycv8c/17:0cycw7c/14:0)) (PW001444); phospholipid biosynthesis (CL(19:0cycv8c/19:0cycv8c/17:0cycw7c/16:0)) (PW001445); phospholipid biosynthesis (CL(19:0cycv8c/19:0cycv8c/17:0cycw7c/16:1(9Z))) (PW001446); phospholipid biosynthesis (CL(19:0cycv8c/19:0cycv8c/17:0cycw7c/17:0cycw7c)) (PW001447); phospholipid biosynthesis (CL(19:0cycv8c/19:0cycv8c/19:0cycv8c/14:0)) (PW001448); phospholipid biosynthesis (CL(19:0cycw8c/10:0/10:0/10:0)) (PW001994); phospholipid biosynthesis (CL(19:1(9Z)/16:1(9Z)/19:1(9Z)/16:1(9Z))) (PW001995); phospholipid biosynthesis (CL(19:iso/10:0(3-OH)/10:0/10:0)) (PW001996); phospholipid biosynthesis (CL(19:iso/10:0(3-OH)/19:iso/10:0(3-OH))) (PW001997); phospholipid biosynthesis (CL(19:iso/10:0/19:iso/10:0)) (PW001998); phospholipid biosynthesis (CL(19:iso/12:0(3-OH)/12:0/12:0)) (PW001999); phospholipid biosynthesis (CL(19:iso/12:0(3-OH)/19:iso/12:0(3-OH))) (PW002000); phospholipid biosynthesis (CL(19:iso/12:0/19:iso/12:0)) (PW002001); phospholipid biosynthesis (CL(19:iso/14:0(3-OH)/14:0/14:0)) (PW002002); phospholipid biosynthesis (CL(19:iso/14:0(3-OH)/19:iso/14:0(3-OH))) (PW002004); phospholipid biosynthesis (CL(19:iso/14:0/14:0/14:0)) (PW002005); phospholipid biosynthesis (CL(19:iso/14:0/19:iso/14:0)) (PW002006); phospholipid biosynthesis (CL(19:iso/17:0cycw7c/19:0/19:0)) (PW002007); phospholipid biosynthesis (CL(19:iso/19:0cycv8c/19:0/19:0)) (PW002008); phospholipid biosynthesis (CL(19:iso/19:iso/19:iso/19:iso)) (PW002009); phospholipid biosynthesis (PE(16:0/10:0(3-OH))) (PW001741); phospholipid biosynthesis (PE(16:0/12:0(3-OH))) (PW001744); phospholipid biosynthesis (PE(16:0/18:0)) (PW001748); phospholipid biosynthesis (PE(16:0/19:iso)) (PW001751); phospholipid biosynthesis (PE(16:1(9Z)/10:0(3-OH))) (PW001753); phospholipid biosynthesis (PE(16:1(9Z)/12:0(3-OH))) (PW001755); phospholipid biosynthesis (PE(16:1(9Z)/18:0)) (PW001758); phospholipid biosynthesis (PE(16:1(9Z)/19:iso)) (PW001760); phospholipid biosynthesis (PE(18:0/14:0)) (PW001765); phospholipid biosynthesis (PE(18:0/16:0)) (PW001767); phospholipid biosynthesis (PE(18:0/16:1(9Z))) (PW001770); phospholipid biosynthesis (PE(18:0/18:0)) (PW001772); phospholipid biosynthesis (PE(18:0/18:1(9Z))) (PW001774); phospholipid biosynthesis (PE(18:1(9Z)/10:0(3-OH))) (PW001779); phospholipid biosynthesis (PE(18:1(9Z)/12:0(3-OH))) (PW001780); phospholipid biosynthesis (PE(19:iso/10:0)) (PW001786); phospholipid biosynthesis (PE(19:iso/12:0)) (PW001787); phospholipid biosynthesis CDP-DG(10:0/10:0) I (PW001743); phospholipid biosynthesis CDP-DG(10:0/10:0) II (PW001815); phospholipid biosynthesis CDP-DG(10:0/10:0) III (PW001816); phospholipid biosynthesis CDP-DG(10:0/10:0) IV (PW001817); phospholipid biosynthesis CDP-DG(10:0/12:0) (PW001746); phospholipid biosynthesis CDP-DG(10:0/12:0) II (PW001818); phospholipid biosynthesis CDP-DG(10:0/12:0) III (PW001819); phospholipid biosynthesis CDP-DG(10:0/12:0) IV (PW001820); phospholipid biosynthesis CDP-DG(10:0/14:0) (PW001747); phospholipid biosynthesis CDP-DG(10:0/14:0) II (PW001821); phospholipid biosynthesis CDP-DG(10:0/14:0) III (PW001822); phospholipid biosynthesis CDP-DG(10:0/14:0) IV (PW001823); phospholipid biosynthesis CDP-DG(10:0/15:0) (PW001749); phospholipid biosynthesis CDP-DG(10:0/15:0) II (PW001826); phospholipid biosynthesis CDP-DG(10:0/15:0) III (PW001825); phospholipid biosynthesis CDP-DG(10:0/16:0) (PW001750); phospholipid biosynthesis CDP-DG(10:0/16:0) II (PW001827); phospholipid biosynthesis CDP-DG(10:0/16:1(9Z)) (PW001752); phospholipid biosynthesis CDP-DG(10:0/16:1(9Z)) II (PW001828); phospholipid biosynthesis CDP-DG(10:0/18:0) (PW001754); phospholipid biosynthesis CDP-DG(10:0/18:0) III (PW001833); phospholipid biosynthesis CDP-DG(10:0/18:1(9Z)) (PW001756); phospholipid biosynthesis CDP-DG(10:0/19:1(9Z)) (PW001763); phospholipid biosynthesis CDP-DG(10:0/19:1(9Z)) II (PW001829); phospholipid biosynthesis CDP-DG(10:0/19:1(9Z)) III (PW001830); phospholipid biosynthesis CDP-DG(10:0/19:1(9Z)) IV (PW001831); phospholipid biosynthesis CDP-DG(10:0/19:1(9Z)) V (PW001832); phospholipid biosynthesis CDP-DG(12:0/10:0) (PW001764); phospholipid biosynthesis CDP-DG(12:0/10:0) II (PW001834); phospholipid biosynthesis CDP-DG(12:0/10:0) III (PW001835); phospholipid biosynthesis CDP-DG(12:0/10:0) IV (PW001844); phospholipid biosynthesis CDP-DG(12:0/14:0) (PW001768); phospholipid biosynthesis CDP-DG(12:0/14:0) II (PW001836); phospholipid biosynthesis CDP-DG(12:0/14:0) III (PW001837); phospholipid biosynthesis CDP-DG(12:0/14:0) IV (PW001840); phospholipid biosynthesis CDP-DG(12:0/15:0) (PW001769); phospholipid biosynthesis CDP-DG(12:0/15:0) II (PW001838); phospholipid biosynthesis CDP-DG(12:0/15:0) III (PW001839); phospholipid biosynthesis CDP-DG(12:0/16:0) (PW001771); phospholipid biosynthesis CDP-DG(12:0/16:0) II (PW001841); phospholipid biosynthesis CDP-DG(12:0/16:1(9Z)) (PW001773); phospholipid biosynthesis CDP-DG(12:0/16:1(9Z)) II (PW001842); phospholipid biosynthesis CDP-DG(12:0/18:0) (PW001775); phospholipid biosynthesis CDP-DG(12:0/18:1(9Z)) (PW001777); phospholipid biosynthesis CDP-DG(12:0/18:1(9Z)) II (PW001843); phospholipid biosynthesis CDP-DG(12:0/19:1(9Z)) (PW001778); phospholipid biosynthesis CDP-DG(12:0/19:1(9Z)) II (PW001848); phospholipid biosynthesis CDP-DG(12:0/19:1(9Z)) III (PW001847); phospholipid biosynthesis CDP-DG(12:0/19:1(9Z)) IV (PW001846); phospholipid biosynthesis CDP-DG(12:0/19:1(9Z)) V (PW001845); phospholipid biosynthesis CDP-DG(14:0/10:0) (PW001793); phospholipid biosynthesis CDP-DG(14:0/10:0) II (PW001852); phospholipid biosynthesis CDP-DG(14:0/10:0) III (PW001851); phospholipid biosynthesis CDP-DG(14:0/10:0) IV (PW001850); phospholipid biosynthesis CDP-DG(14:0/12:0) (PW001794); phospholipid biosynthesis CDP-DG(14:0/12:0) II (PW001855); phospholipid biosynthesis CDP-DG(14:0/12:0) III (PW001854); phospholipid biosynthesis CDP-DG(14:0/12:0) IV (PW001853); phospholipid biosynthesis CDP-DG(14:0/15:0) (PW001795); phospholipid biosynthesis CDP-DG(14:0/15:0) II (PW001857); phospholipid biosynthesis CDP-DG(14:0/18:0) (PW001802); phospholipid biosynthesis CDP-DG(14:0/18:1(9Z)) (PW001803); phospholipid biosynthesis CDP-DG(14:0/19:1(9Z)) (PW001804); phospholipid biosynthesis CDP-DG(14:0/19:1(9Z)) II (PW001858); phospholipid biosynthesis CDP-DG(15:0/10:0) (PW001805); phospholipid biosynthesis CDP-DG(15:0/10:0) II (PW001859); phospholipid biosynthesis CDP-DG(15:0/12:0) (PW001806); phospholipid biosynthesis CDP-DG(15:0/12:0) II (PW001861); phospholipid biosynthesis CDP-DG(15:0/12:0) III (PW001862); phospholipid biosynthesis CDP-DG(15:0/14:0) (PW001807); phospholipid biosynthesis CDP-DG(15:0/15:0) (PW001808); phospholipid biosynthesis CDP-DG(15:0/16:0) (PW001809); phospholipid biosynthesis CDP-DG(15:0/16:1(9Z)) (PW001810); phospholipid biosynthesis CDP-DG(15:0/18:0) (PW001811); phospholipid biosynthesis CDP-DG(15:0/18:1(9Z)) (PW001812); phospholipid biosynthesis CDP-DG(15:0/19:1(9Z)) (PW001813); phospholipid biosynthesis CDP-DG(16:0/10:0) (PW001814); phospholipid biosynthesis CL(14:0/15:0cyclo/14:0/17:0cycw7c) (PW001029); phospholipid biosynthesis CL(14:0/16:0/14:0/14:0) (PW001031); phospholipid biosynthesis CL(14:0/16:0/14:0/16:0) (PW001032); phospholipid biosynthesis CL(14:0/16:0/14:0/16:1(9Z)) (PW001871); phospholipid biosynthesis CL(14:0/16:0/14:0/18:1(9Z)) (PW001033); phospholipid biosynthesis CL(14:0/16:0/14:0/19:0cycv8c) (PW001035); phospholipid biosynthesis CL(14:0/16:0/16:1(9Z)/14:0) (PW001036); phospholipid biosynthesis CL(14:0/16:0/18:1(9Z)/14:0) (PW001037); phospholipid biosynthesis CL(14:0/16:0/19:0cycv8c/14:0) (PW001038); phospholipid biosynthesis CL(14:0/16:1(9Z)/14:0/16:1(9Z)) (PW001039); phospholipid biosynthesis CL(14:0/16:1(9Z)/14:0/18:1(9Z)) (PW001040); phospholipid biosynthesis CL(14:0/16:1(9Z)/14:0/19:0cycv8c) (PW001041); phospholipid biosynthesis CL(14:0/16:1(9Z)/18:1(9Z)/14:0) (PW001042); phospholipid biosynthesis CL(14:0/16:1(9Z)/19:0cycv8c/14:0) (PW001043); phospholipid biosynthesis CL(14:0/18:1(9Z)/14:0/14:0) (PW001044); phospholipid biosynthesis CL(14:0/18:1(9Z)/14:0/17:0cycw7c) (PW001045); phospholipid biosynthesis CL(14:0/18:1(9Z)/14:0/18:1(9Z)) (PW001046); phospholipid biosynthesis CL(14:0/18:1(9Z)/14:0/19:0cycv8c) (PW001047); phospholipid biosynthesis CL(14:0/18:1(9Z)/17:0cycw7c/14:0) (PW001048); phospholipid biosynthesis CL(14:0/18:1(9Z)/19:0cycv8c/14:0) (PW001049); phospholipid biosynthesis CL(14:0/19:0cycv8c/14:0/17:0cycw7c) (PW001050); phospholipid biosynthesis CL(14:0/19:0cycv8c/14:0/19:0cycv8c) (PW001051); phospholipid biosynthesis CL(14:0/19:0cycv8c/17:0cycw7c/14:0) (PW001052); phospholipid biosynthesis CL(15:0cyclo/14:0/14:0/17:0cycw7c) (PW001053); phospholipid biosynthesis CL(15:0cyclo/14:0/16:1(9Z)/16:1(9Z)) (PW001054); phospholipid biosynthesis CL(15:0cyclo/14:0/17:0cycw7c/14:0) (PW001055); phospholipid biosynthesis CL(15:0cyclo/14:0/17:0cycw7c/17:0cycw7c) (PW001056); phospholipid biosynthesis CL(15:0cyclo/14:0/18:1(9Z)/18:1(9Z)) (PW001057); phospholipid biosynthesis CL(15:0cyclo/14:0/19:0cycv8c/19:0cycv8c) (PW001058); phospholipid biosynthesis CL(15:0cyclo/15:0cyclo/14:0/16:0) (PW001059); phospholipid biosynthesis CL(15:0cyclo/15:0cyclo/14:0/16:1(9Z)) (PW001060); phospholipid biosynthesis CL(15:0cyclo/15:0cyclo/14:0/18:1(9Z)) (PW001061); phospholipid biosynthesis CL(15:0cyclo/15:0cyclo/14:0/19:0cycv8c) (PW001062); phospholipid biosynthesis CL(15:0cyclo/15:0cyclo/16:0/14:0) (PW001066); phospholipid biosynthesis CL(15:0cyclo/15:0cyclo/16:0/16:1(9Z)) (PW001063); phospholipid biosynthesis CL(15:0cyclo/15:0cyclo/16:0/17:0cycw7c) (PW001067); phospholipid biosynthesis CL(15:0cyclo/15:0cyclo/16:0/18:1(9Z)) (PW001069); phospholipid biosynthesis CL(15:0cyclo/15:0cyclo/16:0/19:0cycv8c) (PW001070); phospholipid biosynthesis CL(15:0cyclo/15:0cyclo/16:1(9Z)/14:0) (PW001071); phospholipid biosynthesis CL(15:0cyclo/15:0cyclo/16:1(9Z)/16:0) (PW001072); phospholipid biosynthesis CL(15:0cyclo/15:0cyclo/16:1(9Z)/16:1(9Z)) (PW001068); phospholipid biosynthesis CL(15:0cyclo/15:0cyclo/16:1(9Z)/17:0cycw7c) (PW001073); phospholipid biosynthesis CL(15:0cyclo/15:0cyclo/16:1(9Z)/18:1(9Z)) (PW001074); phospholipid biosynthesis CL(15:0cyclo/15:0cyclo/16:1(9Z)/19:0cycv8c) (PW001075); phospholipid biosynthesis CL(15:0cyclo/15:0cyclo/17:0cycw7c/16:0) (PW001076); phospholipid biosynthesis CL(15:0cyclo/15:0cyclo/17:0cycw7c/16:1(9Z)) (PW001077); phospholipid biosynthesis CL(15:0cyclo/15:0cyclo/17:0cycw7c/17:0cycw7c) (PW001078); phospholipid biosynthesis CL(15:0cyclo/15:0cyclo/17:0cycw7c/18:1(9Z)) (PW001079); phospholipid biosynthesis CL(15:0cyclo/15:0cyclo/17:0cycw7c/19:0cycv8c) (PW001080); phospholipid biosynthesis CL(15:0cyclo/15:0cyclo/18:1(9Z)/14:0) (PW001081); phospholipid biosynthesis CL(15:0cyclo/15:0cyclo/18:1(9Z)/16:1(9Z)) (PW001083); phospholipid biosynthesis CL(15:0cyclo/15:0cyclo/18:1(9Z)/17:0cycw7c) (PW001084); phospholipid biosynthesis CL(15:0cyclo/15:0cyclo/18:1(9Z)/18:1(9Z)) (PW001085); phospholipid biosynthesis CL(15:0cyclo/15:0cyclo/18:1(9Z)/19:0cycv8c) (PW001086); phospholipid biosynthesis CL(15:0cyclo/15:0cyclo/19:0cycv8c/14:0) (PW001087); phospholipid biosynthesis CL(15:0cyclo/15:0cyclo/19:0cycv8c/15:0cyclo) (PW001088); phospholipid biosynthesis CL(15:0cyclo/15:0cyclo/19:0cycv8c/16:0) (PW001089); phospholipid biosynthesis CL(15:0cyclo/15:0cyclo/19:0cycv8c/16:1(9Z)) (PW001090); phospholipid biosynthesis CL(15:0cyclo/15:0cyclo/19:0cycv8c/17:0cycw7c) (PW001091); phospholipid biosynthesis CL(15:0cyclo/15:0cyclo/19:0cycv8c/18:1(9Z)) (PW001092); phospholipid biosynthesis CL(15:0cyclo/15:0cyclo/19:0cycv8c/19:0cycv8c) (PW001093); phospholipid biosynthesis CL(15:0cyclo/16:0/14:0/15:0cyclo) (PW001094); phospholipid biosynthesis CL(15:0cyclo/16:0/15:0cyclo/14:0) (PW001095); phospholipid biosynthesis CL(15:0cyclo/16:0/15:0cyclo/16:1(9Z)) (PW001096); phospholipid biosynthesis CL(15:0cyclo/16:0/15:0cyclo/17:0cycw7c) (PW001097); phospholipid biosynthesis CL(15:0cyclo/16:0/15:0cyclo/18:1(9Z)) (PW001098); phospholipid biosynthesis CL(15:0cyclo/16:0/15:0cyclo/19:0cycv8c) (PW001099); phospholipid biosynthesis CL(15:0cyclo/16:0/16:0/16:0) (PW001100); phospholipid biosynthesis CL(15:0cyclo/16:0/16:0/16:1(9Z)) (PW001102); phospholipid biosynthesis CL(15:0cyclo/16:0/16:0/17:0cycw7c) (PW001103); phospholipid biosynthesis CL(15:0cyclo/16:0/16:0/18:1(9Z)) (PW001104); phospholipid biosynthesis CL(15:0cyclo/16:0/16:0/19:0cycv8c) (PW001105); phospholipid biosynthesis CL(15:0cyclo/16:0/16:1(9Z)/15:0cyclo) (PW001107); phospholipid biosynthesis CL(15:0cyclo/16:0/16:1(9Z)/16:0) (PW001106); phospholipid biosynthesis CL(15:0cyclo/16:0/16:1(9Z)/16:1(9Z)) (PW001108); phospholipid biosynthesis CL(15:0cyclo/16:0/17:0cycw7c/15:0cyclo) (PW001101); phospholipid biosynthesis CL(15:0cyclo/16:0/17:0cycw7c/16:0) (PW001109); phospholipid biosynthesis CL(15:0cyclo/16:0/17:0cycw7c/17:0cycw7c) (PW001110); phospholipid biosynthesis CL(15:0cyclo/16:0/18:1(9Z)/15:0cyclo) (PW001111); phospholipid biosynthesis CL(15:0cyclo/16:0/18:1(9Z)/16:0) (PW001112); phospholipid biosynthesis CL(15:0cyclo/16:0/18:1(9Z)/18:1(9Z)) (PW001113); phospholipid biosynthesis CL(15:0cyclo/16:0/19:0cycv8c/16:0) (PW001115); phospholipid biosynthesis CL(15:0cyclo/16:0/19:0cycv8c/19:0cycv8c) (PW001116); phospholipid biosynthesis CL(15:0cyclo/16:1(9Z)/14:0/15:0cyclo) (PW001117); phospholipid biosynthesis CL(15:0cyclo/16:1(9Z)/14:0/16:1(9Z)) (PW001118); phospholipid biosynthesis CL(15:0cyclo/16:1(9Z)/15:0cyclo/14:0) (PW001119); phospholipid biosynthesis CL(15:0cyclo/16:1(9Z)/15:0cyclo/16:1(9Z)) (PW001120); phospholipid biosynthesis CL(15:0cyclo/16:1(9Z)/15:0cyclo/17:0cycw7c) (PW001121); phospholipid biosynthesis CL(15:0cyclo/16:1(9Z)/15:0cyclo/18:1(9Z)) (PW001122); phospholipid biosynthesis CL(15:0cyclo/16:1(9Z)/15:0cyclo/19:0cycv8c) (PW001123); phospholipid biosynthesis CL(15:0cyclo/16:1(9Z)/16:0/16:0) (PW001124); phospholipid biosynthesis CL(15:0cyclo/16:1(9Z)/16:0/16:1(9Z)) (PW001125); phospholipid biosynthesis CL(15:0cyclo/16:1(9Z)/16:1(9Z)/14:0) (PW001126); phospholipid biosynthesis CL(15:0cyclo/16:1(9Z)/16:1(9Z)/15:0cyclo) (PW001127); phospholipid biosynthesis CL(15:0cyclo/16:1(9Z)/16:1(9Z)/16:0) (PW001128); phospholipid biosynthesis CL(15:0cyclo/16:1(9Z)/16:1(9Z)/16:1(9Z)) (PW001129); phospholipid biosynthesis CL(15:0cyclo/16:1(9Z)/16:1(9Z)/17:0cycw7c) (PW001130); phospholipid biosynthesis CL(15:0cyclo/16:1(9Z)/16:1(9Z)/18:1(9Z)) (PW001131); phospholipid biosynthesis CL(15:0cyclo/16:1(9Z)/16:1(9Z)/19:0cycv8c) (PW001132); phospholipid biosynthesis CL(15:0cyclo/16:1(9Z)/17:0cycw7c/15:0cyclo) (PW001133); phospholipid biosynthesis CL(15:0cyclo/16:1(9Z)/17:0cycw7c/16:1(9Z)) (PW001134); phospholipid biosynthesis CL(15:0cyclo/16:1(9Z)/17:0cycw7c/17:0cycw7c) (PW001135); phospholipid biosynthesis CL(15:0cyclo/16:1(9Z)/18:1(9Z)/15:0cyclo) (PW001136); phospholipid biosynthesis CL(15:0cyclo/16:1(9Z)/18:1(9Z)/16:1(9Z)) (PW001137); phospholipid biosynthesis CL(15:0cyclo/16:1(9Z)/18:1(9Z)/18:1(9Z)) (PW001138); phospholipid biosynthesis CL(15:0cyclo/16:1(9Z)/19:0cycv8c/15:0cyclo) (PW001139); phospholipid biosynthesis CL(15:0cyclo/16:1(9Z)/19:0cycv8c/16:1(9Z)) (PW001140); phospholipid biosynthesis CL(15:0cyclo/16:1(9Z)/19:0cycv8c/19:0cycv8c) (PW001141); phospholipid biosynthesis CL(15:0cyclo/17:0cycw7c/14:0/14:0) (PW001142); phospholipid biosynthesis CL(15:0cyclo/17:0cycw7c/14:0/17:0cycw7c) (PW001143); phospholipid biosynthesis CL(15:0cyclo/17:0cycw7c/15:0cyclo/17:0cycw7c) (PW001144); phospholipid biosynthesis CL(15:0cyclo/17:0cycw7c/16:0/16:0) (PW001145); phospholipid biosynthesis CL(15:0cyclo/17:0cycw7c/16:0/17:0cycw7c) (PW001146); phospholipid biosynthesis CL(15:0cyclo/17:0cycw7c/16:1(9Z)/16:1(9Z)) (PW001147); phospholipid biosynthesis CL(15:0cyclo/17:0cycw7c/16:1(9Z)/17:0cycw7c) (PW001148); phospholipid biosynthesis CL(15:0cyclo/17:0cycw7c/17:0cycw7c)/16:0) (PW001151); phospholipid biosynthesis CL(15:0cyclo/17:0cycw7c/17:0cycw7c/14:0) (PW001149); phospholipid biosynthesis CL(15:0cyclo/17:0cycw7c/17:0cycw7c/15:0cyclo) (PW001150); phospholipid biosynthesis CL(15:0cyclo/17:0cycw7c/17:0cycw7c/16:1(9Z)) (PW001152); phospholipid biosynthesis CL(15:0cyclo/17:0cycw7c/17:0cycw7c/17:0cycw7c) (PW001153); phospholipid biosynthesis CL(15:0cyclo/17:0cycw7c/17:0cycw7c/18:1(9Z)) (PW001154)

Protein: Phosphatidate cytidylyltransferase (cdsA, b0175, UniProt P0ABG1); also called CDP-DAG synthase, CDP-DG synthase, CDP-diacylglycerol synthase, CDS, CDP-diglyceride pyrophosphorylase, CDP-diglyceride synthase, CTP:phosphatidate cytidylyltransferase (part 2 of 3)